L-arginine biosynthesis in Mycobacterium bovis (strain BCG / Pasteur 1173P2)

Class: Amino-acid biosynthesis

Regulator: Arginine repressor, gene argR (BCG_1696), UniProt A1KJ74
  Location: Cytoplasm
  Function: Regulates arginine biosynthesis genes.

Sub-pathway: L-arginine from L-ornithine and carbamoyl phosphate
Step 1 of 3: Ornithine carbamoyltransferase, gene argF (BCG_1695), UniProt A1KJ73, EC 2.1.3.3
  carbamoyl phosphate + L-ornithine = L-citrulline + phosphate + H(+) [RHEA:19513]
  Location: Cytoplasm
  Evidence for the pathway: by sequence model
Step 2 of 3: Argininosuccinate synthase, gene argG (BCG_1697), UniProt A1KJ75, EC 6.3.4.5
  L-citrulline + L-aspartate + ATP = 2-(N(omega)-L-arginino)succinate + AMP + diphosphate + H(+) [RHEA:10932]
  Location: Cytoplasm
  Evidence for the pathway: by sequence model
Step 3 of 3: Argininosuccinate lyase, gene argH (BCG_1698), UniProt A1KJ76, EC 4.3.2.1
  2-(N(omega)-L-arginino)succinate = fumarate + L-arginine [RHEA:24020]
  Location: Cytoplasm
  Evidence for the pathway: by sequence model

Sub-pathway: N(2)-acetyl-L-ornithine from L-glutamate
Step 2 of 4: Acetylglutamate kinase, gene argB (BCG_1693), UniProt A1KJ71, EC 2.7.2.8
  N-acetyl-L-glutamate + ATP = N-acetyl-L-glutamyl 5-phosphate + ADP [RHEA:14629]
  Location: Cytoplasm
  Function: Catalyzes the ATP-dependent phosphorylation of N-acetyl-L-glutamate.
  Evidence for the pathway: by sequence model
Step 3 of 4: N-acetyl-gamma-glutamyl-phosphate reductase, gene argC (BCG_1691), UniProt A1KJ69, EC 1.2.1.38
  N-acetyl-L-glutamate 5-semialdehyde + phosphate + NADP(+) = N-acetyl-L-glutamyl 5-phosphate + NADPH + H(+) [RHEA:21588]
  Location: Cytoplasm
  Function: Catalyzes the NADPH-dependent reduction of N-acetyl-5-glutamyl phosphate to yield N-acetyl-L-glutamate 5-semialdehyde.
  Evidence for the pathway: by sequence model
